Retrograde and anterograde signaling in the crosstalk between chloroplast and nucleus
Retrograde and anterograde signaling in the crosstalk between chloroplast and nucleus. Masood Jan, et al. Front Plant Sci. 2022;13:980237. PMC9478734, F6

Scheme of plastid retrograde signaling (PGE) in a plant/algal cell. Components are considered to be involved in 1O2-mediated induction of either Arabidopsis thaliana (At, black) or Chlamydomonas reinhardtii (Cr, Red) genes. 1O2 accumulates during exposure to excess light and activates distinct signaling pathways. The 1O2 accumulated in the plastid is sensed and/or transmitted to the nucleus via the concerted action of two chloroplast proteins, EXECUTER 1 and EXECUTER 2 (EX1 and EX2). In the cytosol/nucleus, the blue-light photoreceptor CRY1 is involved in 1O2-mediated stress responses, but PRL may act as a general negative regulator of 1O2signaling. One product of the 1O2 -caused oxidation of carotenoids, β-cyclocitral (β-CC), may act as a second messenger involved in the 1O2signaling pathway in plants. A second stress response involves the induction of methylerythritolcyclo diphosphate (MEcPP) and phosphoadenosine phosphate (PAP), two important metabolites that participate in retrograde signaling through chromatin remodeling and changes in nuclear gene expression. Full arrows indicate activation or conversion, and dashed arrows indicate diffusion or transport of molecules. Furthermore, distinct plastid processes [redox change, plastid gene repression by Lincomycin (Lin), Norflurazon (NF), and Protein Import Defect (PID)] generate plastid signals. These signals converge at GUN1 within the plastid. Subsequently, the signal is sent to two transcription factors, ABI4 and GLK1. GUN1 activates ABI4, a negative regulator of LHCB expression and also down-regulates the expression of GLK1, leading to a subsequent decrease in LHCB expression.

Text mining of the figure suggests these Homo sapiens genes: CRY1, PRL
